Pathway figure: SARS-CoV-2 infection pathway in humans and COVID-19 progression
Paper: Cholesterol, inflammation, and phospholipids: COVID-19 share traits with cardiovascular disease. Lígia L. Pimentel, et al. Biochim Biophys Acta Mol Cell Biol Lipids. 2021 Jan;1866(1):158839-158839. PMC7568049, Fig. 1
Possible Homo sapiens genes, matched automatically to the figure's text: ACE2, TG, PC
